CAMK1 (calcium/calmodulin-dependent protein kinase I)
Signalling relations curated in SPIKE. Organism: Homo sapiens.

Member of: CAMK1/F (family)